S-(hydroxymethyl)glutathione dehydrogenase (frmA, PA3629); also called Alcohol dehydrogenase class-3, Alcohol dehydrogenase class-III, Glutathione-dependent formaldehyde dehydrogenase, FALDH, FDH, GSH-FDH

Organism: Pseudomonas aeruginosa PAO1
Location: Cytoplasm
General function: Involved in zinc ion binding
Specific function: Has high formaldehyde dehydrogenase activity in the presence of glutathione and catalyzes the oxidation of normal alcohols in a reaction that is not GSH-dependent. In addition, hemithiolacetals other than those formed from GSH, including omega-thiol fatty acids, also are substrates

Reactions
Primary alcohol + NAD <=> Aldehyde + NADH + Hydrogen ion
trans-3-Chloro-2-propene-1-ol + NAD <=> trans-3-Chloroallyl aldehyde + NADH + Hydrogen ion
cis-3-Chloro-2-propene-1-ol + NAD <=> cis-3-Chloroallyl aldehyde + NADH + Hydrogen ion
Chloral hydrate + NADH + Hydrogen ion <=> Trichloroethanol + NAD + Water
An alcohol + NAD => an aldehyde or ketone + NADH

Metabolites
(2-Naphthyl)methanol; 1-Hydroxymethylnaphthalene; 2-Naphthaldehyde; 2-Phenyl-1,3-propanediol monocarbamate; 3,4-Dihydroxyphenylglycol; 3-Carbamoyl-2-phenylpropionaldehyde; 4-Hydroxy-5-phenyltetrahydro-1,3-oxazin-2-one; 5-Phenyl-1,3-oxazinane-2,4-dione; Acetaldehyde; Aldehyde; D-Glyceraldehyde; Ethanol; Glycerol; Hydrogen ion; NAD; NADH; Retinal; Retinol; S-(Hydroxymethyl)glutathione; S-Formylglutathione; Water

Gene Ontology
Function: binding; catalytic activity; cation binding; ion binding; metal ion binding; oxidoreductase activity; oxidoreductase activity, acting on CH-OH group of donors; oxidoreductase activity, acting on the CH-OH group of donors, NAD or NADP as acceptor; S-(hydroxymethyl)glutathione dehydrogenase activity; transition metal ion binding; zinc ion binding
Process: alcohol metabolic process; ethanol metabolic process; ethanol oxidation; metabolic process; monohydric alcohol metabolic process; oxidation reduction; small molecule metabolic process